Reactions and enzymes of one metabolic pathway
-  (EC 2.4.1): UDP-alpha-D-galactose + solanidine = H+ + gamma-solanine + UDP
   note: natural substrates
   ids: MetaCyc RXN-8875
-  (EC 2.4.1): UDP-alpha-D-glucose + solanidine = H+ + gamma-chaconine + UDP
   note: natural substrates
   ids: MetaCyc RXN-8882
-  (EC 1.1.1): solanidine + NAD+ = solanid-4-en-3-one + NADH + H+
   note: natural substrates
   ids: MetaCyc RXN18C3-239
- no enzyme assigned: UDP-alpha-D-glucose + gamma-solanine = beta-solanine + UDP + H+
   note: natural substrates
   ids: MetaCyc RXN-8880
- no enzyme assigned: UDP-beta-L-rhamnose + gamma-chaconine = H+ + beta-chaconine + UDP
   note: natural substrates
   ids: MetaCyc RXN-8881
-  (EC 2.4.1): UDP-beta-L-rhamnose + beta-chaconine = H+ + alpha-chaconine + UDP
   note: natural substrates
   ids: MetaCyc RXN-8883
-  (EC 2.4.1): UDP-beta-L-rhamnose + beta-solanine = alpha-solanine + UDP + H+
   note: natural substrates
   ids: MetaCyc RXN-8884
-  (EC 1.1.1): demissidine + NAD+ = solanid-3-one + NADH + H+
   note: natural substrates
   ids: MetaCyc RXN18C3-241
-  (EC 1.1.1): solanid-4-en-3-one + NADH + H+ = solanid-3-one + NAD+
   note: natural substrates
   ids: MetaCyc RXN18C3-240
Gene names in square brackets are Swiss-Prot proteins with that EC number.

Pathway: alpha-solanine/alpha-chaconine biosynthesis (MetaCyc pathway; reactions matched in BKMS-react)